Thumpd3: innate immunity interactions
Curated in InnateDB. Organism: Mus musculus.

- Complex of 291 interactors (physical association; G3bp1 rna, Mug1 rna, Sepsecs rna, Kif24 rna, Rtn3 rna, Tmem210 rna, Bpifb5 rna, Bcas1 rna, Mamld1 rna, 4933411K16Rik rna, Mfge8 rna, Tead3 rna, Cope rna, P4htm rna, Dnttip1 rna, Rab11fip2 rna, Dnajc10 rna, Src rna, Fbxo28 rna, Fstl4 rna, Mrpl15 rna, Zc3h10 rna, Mob3b rna, Mt4 rna, Bdkrb1 rna, Hmox1 rna, 6030452D12Rik rna, Ubr3 rna, Ikbke rna, Ctnna1 rna, Dcaf7 rna, Kndc1 rna, Camk1g rna, Dcaf5 rna, Hira rna, Ranbp2 rna, Kpnb1 rna, Mink1 rna, BC025446 rna, 1700019G17Rik rna, Ddx17 rna, Taar9 rna, Pgf rna, Mapk8ip2 rna, Rps2 rna, Slc25a4 rna, Chid1 rna, Slc25a1 rna, Pycrl rna, Tmprss3 rna, Gm6460 rna, Draxin rna, Tnxb rna, Fus rna, Rangap1 rna, Stk17b rna, Gtpbp6 rna, Fgfr4 rna, Miox rna, 2310061C15Rik rna, Tnrc6c rna, Nlrc5 rna, Epn1 rna, Dlst rna, Neu1 rna, Asb13 rna, Rere rna, Luc7l2 rna, Srsf1 rna, Ccnc rna, Ebf4 rna, Chd4 rna, Mknk2 rna, Hadh rna, Scarf2 rna, 2310036O22Rik rna, Acsf2 rna, Cxcr4 rna, Ddi2 rna, Mtch2 rna, Zfp692 rna, Ifngr2 rna, March6 rna, Rundc3a rna, Snhg3 rna, Kpna2 rna, Sox15 rna, BC005537 rna, Hdac10 rna, Pcsk7 rna, Npm3 rna, Pfkl rna, Gabarap rna, Serpina10 rna, Ddx51 rna, Sdk2 rna, Csnk1g2 rna, Pi4ka rna, Rnf115 rna, Sumo3 rna, Gnpat rna, Masp2 rna, Tbrg4 rna, Vamp2 rna, Sdf2l1 rna, Alg9 rna, Cth rna, Parvg rna, Tssk5 rna, Sh3rf1 rna, Zranb2 rna, Sec24c rna, Recql5 rna, Psmd6 rna, Parl rna, Rsl24d1 rna, Rnf5 rna, Mdn1 rna, Rab4b rna, Rexo1 rna, Thumpd3 rna, Atp13a2 rna, Pou2af1 rna, Timm23 rna, Chd3 rna, Tmbim6 rna, Ifrd2 rna, Srsf5 rna, Gnas rna, Smg5 rna, Hnrnpab rna, Mal rna, Pex19 rna, Srpr rna, Rnf4 rna, Olfr1163 rna, Traf2 rna, Bap1 rna, Aspa rna, Shisa5 rna, Acaca rna, Ddx50 rna, Olfr684 rna, Rbx1 rna, Coq6 rna, Dtnb rna, Eif4g1 rna, Morc2a rna, Opn5 rna, Anapc2 rna, Lrrc33 rna, Rabggtb rna, Pdia6 rna, Tcf3 rna, Glt8d1 rna, Wdr61 rna, Inhbb rna, Adnp2 rna, Ilf3 rna, Ubp1 rna, Ranbp3 rna, R3hdm1 rna, Mcm7 rna, Xrn2 rna, Hiat1 rna, Mcm4 rna, Pa2g4 rna, P2rx4 rna, Dand5 rna, Slc29a1 rna, Elovl1 rna, Ccna2 rna, Rbm38 rna, Dtymk rna, Appbp2 rna, ORF61 rna, Mef2d rna, Mkrn1 rna, Tkt rna, Ddx49 rna, Dgkz rna, Amy1 rna, Nat10 rna, Ankzf1 rna, Cabin1 rna, Ptp4a2 rna, Lactb2 rna, Pml rna, Imp3 rna, Polr2d rna, Bst2 rna, Emd rna, 2010204K13Rik rna, D4Wsu53e rna, Lrrc71 rna, Rcl1 rna, Arhgap23 rna, Ahcy rna, Bhlhe40 rna, Cyb5r1 rna, Bag3 rna, Ivns1abp rna, Lphn1 rna, Ak2 rna, Spcs3 rna, Tug1 rna, Nedd8 rna, B4galt1 rna, Pitpnm2 rna, 2410001C21Rik rna, Actc1 rna, Rasal1 rna, Rnf123 rna, TDPOZ1 rna, 1300001I01Rik rna, Xrcc6bp1 rna, Rer1 rna, Cyb5b rna, Pcnp rna, Stmn1 rna, Nup62 rna, Gna11 rna, Ncapd2 rna, Dpp7 rna, Vipas39 rna, Arfgap1 rna, Cd72 rna, Mll2 rna, Klhdc2 rna, Mll3 rna, Rmnd1 rna, 2810008D09Rik rna, Wdr77 rna, Slc35c2 rna, Tlk2 rna, Pdcd6 rna, Irf3 rna, Rgl2 rna, Rrnad1 rna, Clk1 rna, BC005624 rna, Zcchc17 rna, Fermt3 rna, Dync1li1 rna, Ing4 rna, Ace rna, Mettl22 rna, Tef rna, Dnaja3 rna, Pafah1b3 rna, Pdcd11 rna, Atp2a1 rna, Sall1 rna, Ctsa rna, Atg4d rna, Rbm6 rna, Slc25a12 rna, Psmb7 rna, Dctn2 rna, Ino80 rna, Chtop rna, Fbxl3 rna, Bmi1 rna, Csnk1d rna, Arl1 rna, Clcn4-2 rna, Tuba3a rna, Oxct1 rna, Trim25 rna, Tbc1d23 rna, Pnp rna, Mbtd1 rna, Trim11 rna, Akt3 rna, Kif1c rna, Prpsap1 rna, Smap2 rna, Larp1 rna, Olfr456 rna, Supt4h1 rna, Spata2 rna, Uhrf1bp1l rna, Sae1 rna). rna immunoprecipitation, B cell, spleen, PMID 23553835